Salb-GEM: Fatty Acid Degradation
Organism: Streptomyces albus J1074
1 reaction and 9 genes.
The model file names no subsystems; reactions are grouped by the subsystem or pathway that their identifiers have in BiGG, VMH, KEGG or MetaCyc, so a group may be only a fragment of its pathway.

1. fatty-acid-CoA ligase (tetradecanoate), EC 6.2.1.3
   ATP + CoA + tetradecanoate (n-C14:0) → AMP + Diphosphate + Tetradecanoyl-CoA (n-C14:0CoA)  (cytoplasm)
   Genes: XNR_0345 or XNR_0403 or XNR_0643 or XNR_0644 or XNR_2647 or XNR_2902 or XNR_3583 or XNR_4377 or XNR_4749
   Note: Included by getModelFromHomology